Curated chemical-gene interactions, Comparative Toxicogenomics Database
Organism: Homo sapiens

The compound results in increased expression of protein:
- TP53 (PMID 11964141)

Compound: Ethylenebis(dithiocarbamates) (MeSH D005028)
